DHPS: pathway-derived functional interactions
Reactome functional interaction network. Organism: Homo sapiens.

- DHPS acts on [catalysis] EIF5A, EIF5A2.